Serotonin is synthesized in the pulmonary arterial endothelial cells by tryptophan hydroxylase1 (Tph1)
Pulmonary hypertension: therapeutic targets within the serotonin system. Y Dempsie, et al. Br J Pharmacol. 2008 Oct;155(4):455-462. PMC2579665, Figure 1

Serotonin is synthesized in the pulmonary arterial endothelial cells by tryptophan hydroxylase1 (Tph1). Serotonin can then influence pulmonary vascular smooth muscle proliferation and/or contraction via activity at the serotonin transporter (SERT) and serotonin receptors (particularly the 5-HT1B receptor in humans). Intracellular accumulation of serotonin and activation of the 5-HT1B receptor may induce reactive oxygen species (ROS), activation of Rho-kinase (ROCK), leading to phosphorylation and nuclear translocation of extracellular-regulated kinase (ERK)1/2. Once inside the nucleus phosphorylated ERK1/2 can increase transcription of nuclear growth factors and mediate cellular proliferation. Activation of the bone morphogenetic receptor type II (BMPR-II) leads to signalling through the Smad 1/5/8 pathway. Smads1, 5 and 8 must dimerize with Smad 4 to enter the nucleus where they can activate anti-proliferative transcription factors. Serotonin may antagonize BMPR-II signalling as phosphorylated ERK1/2 can phosphorylate the linker region of Smad 1and inhibit nuclear translocation.
